Pathway: protein ubiquitination
Organism: Dicentrarchus labrax (European seabass) (Morone labrax)

Class: Protein modification

Member: F-box/LRR-repeat protein 15, gene fbxl15, UniProt E6ZHJ8
  Location: Cytoplasm
  Function: Substrate recognition component of a SCF (SKP1-CUL1-F-box protein) E3 ubiquitin-protein ligase complex which mediates the ubiquitination and subsequent proteasomal degradation of target proteins. Acts as a positive regulator of the BMP signaling pathway. Required for dorsal/ventral pattern formation (By similarity).
Member: RanBP-type and C3HC4-type zinc finger-containing protein 1, gene rbck1, UniProt E6ZIJ1, EC 2.3.2.31, 2.3.2.-
  [E2 ubiquitin-conjugating enzyme]-S-ubiquitinyl-L-cysteine + [acceptor protein]-L-lysine = [E2 ubiquitin-conjugating enzyme]-L-cysteine + [acceptor protein]-N(6)-ubiquitinyl-L-lysine.
  Location: Cytoplasm
  Function: Atypical E3 ubiquitin ligase that catalyzes ubiquitination of both proteins and carbohydrates, and which is involved in various processes, such as glycophagy, NF-kappa-B activation and regulation of inflammation. Acts as a E3 ubiquitin-protein ligase, which accepts ubiquitin from specific E2 ubiquitin-conjugating enzymes, and then transfers it to lysine residues of protein substrates. Also able to catalyze O-linked ubiquitination of serine and threonine residues on target proteins, instead of ubiquitinating lysine residues. In addition to proteins, also mediates ubiquitination of carbohydrates: predominantly forms oxyester linkages and catalyzes ubiquitination of various hexoses and pentoses, such as glycogen and maltoheptaose. Acts as a regulator of glycophagy by catalyzing ubiquitination of glycogen, thereby promoting trafficking of ubiquitin-conjugated glycogen to lysosomes, where glycogen is degraded. Component of the LUBAC complex which conjugates linear ('Met-1'-linked) polyubiquitin chains to substrates and plays a key role in NF-kappa-B activation and regulation of inflammation. LUBAC is recruited to signaling complexes and specifically conjugates linear polyubiquitin to substrate proteins, such as IKBKG, RIPK1 and/or RIPK2, thereby (1) interfering with TNF-induced cell death and (2) activating the canonical NF-kappa-B and the JNK signaling pathways. RBCK1 is not the catalytic subunit of the LUBAC complex and acts as a regulator by mediating monoubiquitination of LUBAC components (itself, RNF31 and SHARPIN): monoubiquitination creates substrates for 'cis'-linear ubiquitination by LUBAC, thereby attenuating linear ubiquitination of other targets ('trans'-linear ubiquitination).
  Evidence for the pathway: by similarity
